# Nuclear export complex Frat2-Gsk3b
Organism: Mus musculus
Complex Portal accession: CPX-110
Assembly: Heterodimer

Role in beta-catenin destruction complex disassembly. Gsk3b-Frat2 cannot bind to Axin and thus Gsk3b is inhibited from participating in the Axin-dependent phosphorylation of Ctnnb1. Initially forms a quaternary Frat2-Dvl-Gsk3b-AXIN complex which dissociates, with Gsk3b maintaining its association with Frat2. Gsk3b-Frat2 then translocates from the nucleus to the cytoplasm. The binding of Frat2 does not inhibit Gsk3b from phosphorylating glycogen synthase.

Properties: Frat2 forms two alpha-helices, which bind to the C-terminal lobe of the kinase domain adjacent to, but not obstructing, the substrate access channel. Frat2 competes with AXIN for binding to GSK3.

Gene Ontology: nucleus (GO:0005634); cytoplasm (GO:0005737); regulation of protein export from nucleus (GO:0046825); canonical Wnt signaling pathway (GO:0060070)

Components:
- Frat2 (GSK-3-binding protein FRAT2, UniProt Q8K025), 1 copy
- Gsk3b (Glycogen synthase kinase-3 beta, UniProt Q9WV60), 1 copy

Evidence: biological system reconstruction evidence based on homology evidence used in manual assertion (ECO:0005610)